Tretinoin (part 7 of 10)
Mus musculus, Comparative Toxicogenomics Database, MeSH D014212

- Tretinoin promotes the reaction [Carbon Tetrachloride results in decreased expression of NQO1 mRNA] (PMID 29964319)
- [mono-(2-ethylhexyl)phthalate co-treated with Tretinoin] results in increased expression of NR0B1 mRNA (PMID 36189433)
- NR0B2 protein affects the metabolism of Tretinoin (PMID 17289919)
- NR1I2 protein affects the reaction [Pregnenolone Carbonitrile results in increased abundance of Tretinoin] (PMID 38971454)
- Tretinoin affects the reaction [NRIP1 protein binds to NR2C1 promoter] (PMID 17389641)
- [bisphenol F co-treated with Tretinoin] results in decreased expression of NR3C1 mRNA (PMID 30951980)
- [bisphenol S co-treated with Tretinoin] results in decreased expression of NR3C1 mRNA (PMID 30951980)
- [mono-(2-ethylhexyl)phthalate co-treated with Tretinoin] results in increased expression of NR4A3 mRNA (PMID 36189433)
- [NR5A1 protein co-treated with 20-hydroxycholesterol co-treated with Tretinoin co-treated with 8-Bromo Cyclic Adenosine Monophosphate] results in increased abundance of Progesterone (PMID 21610156)
- [bisphenol F co-treated with Tretinoin] results in increased expression of NR6A1 mRNA (PMID 30951980)
- NR6A1 protein affects the reaction [Tretinoin results in decreased expression of POU5F1 mRNA] (PMID 16166633)
- NR6A1 protein affects the reaction [Tretinoin results in decreased expression of SOX2 mRNA] (PMID 16166633)
- [mono-(2-ethylhexyl)phthalate co-treated with Tretinoin] results in decreased expression of NRAP mRNA (PMID 36189433)
- [bisphenol S co-treated with Tretinoin] results in decreased expression of NRK mRNA (PMID 30951980)
- [Tretinoin binds to RARA protein] which binds to NRL promoter (PMID 16854989)
- [Tretinoin binds to RXRA protein] which binds to NRL promoter (PMID 16854989)
- [Tretinoin binds to RXRG protein] which binds to NRL promoter (PMID 16854989)
- [bisphenol S co-treated with Tretinoin] results in decreased expression of NRM mRNA (PMID 30951980)
- [mono-(2-ethylhexyl)phthalate co-treated with Tretinoin] results in increased expression of NRP2 mRNA (PMID 36189433)
- [mono-(2-ethylhexyl)phthalate co-treated with Tretinoin] results in increased expression of NRSN2 mRNA (PMID 36189433)
- [mono-(2-ethylhexyl)phthalate co-treated with Tretinoin] results in decreased expression of NRXN3 mRNA (PMID 36189433)
- [bisphenol S co-treated with Tretinoin] results in decreased expression of NTN3 mRNA (PMID 30951980)
- [mono-(2-ethylhexyl)phthalate co-treated with Tretinoin] results in decreased expression of NTRK2 mRNA (PMID 36189433)
- [mono-(2-ethylhexyl)phthalate co-treated with Tretinoin] results in decreased expression of NTS mRNA (PMID 36189433)
- [mono-(2-ethylhexyl)phthalate co-treated with Tretinoin] results in increased expression of NTSR1 mRNA (PMID 36189433)
- [mono-(2-ethylhexyl)phthalate co-treated with Tretinoin] results in increased expression of NUP62CL mRNA (PMID 36189433)
- [bisphenol A co-treated with Tretinoin] results in decreased expression of NUPR1 mRNA (PMID 30951980)
- [bisphenol F co-treated with Tretinoin] results in decreased expression of NUPR1 mRNA (PMID 30951980)
- [mono-(2-ethylhexyl)phthalate co-treated with Tretinoin] results in decreased expression of NUTM1 mRNA (PMID 36189433)
- [mono-(2-ethylhexyl)phthalate co-treated with Tretinoin] results in decreased expression of NXPH4 mRNA (PMID 36189433)
- [bisphenol S co-treated with Tretinoin] results in decreased expression of OAF mRNA (PMID 30951980)
- [mono-(2-ethylhexyl)phthalate co-treated with Tretinoin] results in decreased expression of OAS1A mRNA (PMID 36189433)
- [mono-(2-ethylhexyl)phthalate co-treated with Tretinoin] results in decreased expression of OAS1B mRNA (PMID 36189433)
- [mono-(2-ethylhexyl)phthalate co-treated with Tretinoin] results in decreased expression of OAS1D mRNA (PMID 36189433)
- [bisphenol A co-treated with Tretinoin] results in decreased expression of OAZ1 mRNA (PMID 30951980)
- [bisphenol F co-treated with Tretinoin] results in decreased expression of OAZ1 mRNA (PMID 30951980)
- [bisphenol S co-treated with Tretinoin] results in decreased expression of OAZ1 mRNA (PMID 30951980)
- [bisphenol S co-treated with Tretinoin] results in decreased expression of OCLN mRNA (PMID 30951980)
- [mono-(2-ethylhexyl)phthalate co-treated with Tretinoin] results in increased expression of OIT3 mRNA (PMID 36189433)
- [bisphenol F co-treated with Tretinoin] results in decreased expression of OLFML2B mRNA (PMID 30951980)
- [Tretinoin co-treated with SHH protein] results in increased expression of OLIG2 protein (PMID 15996115)
- [bisphenol F co-treated with Tretinoin] results in decreased expression of OMD mRNA (PMID 30951980)
- [bisphenol S co-treated with Tretinoin] results in decreased expression of OMD mRNA (PMID 30951980)
- [bisphenol F co-treated with Tretinoin] results in increased expression of ONECUT3 mRNA (PMID 30951980)
- [mono-(2-ethylhexyl)phthalate co-treated with Tretinoin] results in decreased expression of OPCML mRNA (PMID 36189433)
- [mono-(2-ethylhexyl)phthalate co-treated with Tretinoin] results in increased expression of OPRD1 mRNA (PMID 36189433)
- [mono-(2-ethylhexyl)phthalate co-treated with Tretinoin] results in decreased expression of OPRL1 mRNA (PMID 36189433)
- [mono-(2-ethylhexyl)phthalate co-treated with Tretinoin] results in decreased expression of OPTC mRNA (PMID 36189433)
- [mono-(2-ethylhexyl)phthalate co-treated with Tretinoin] results in decreased expression of OR2AK5 mRNA (PMID 36189433)
- [mono-(2-ethylhexyl)phthalate co-treated with Tretinoin] results in increased expression of OR5M3B mRNA (PMID 36189433)
- [mono-(2-ethylhexyl)phthalate co-treated with Tretinoin] results in increased expression of OR5M9 mRNA (PMID 36189433)
- [mono-(2-ethylhexyl)phthalate co-treated with Tretinoin] results in increased expression of OSCAR mRNA (PMID 36189433)
- [mono-(2-ethylhexyl)phthalate co-treated with Tretinoin] results in increased expression of OSGIN1 mRNA (PMID 36189433)
- [bisphenol A co-treated with Tretinoin] results in decreased expression of OSMR mRNA (PMID 30951980)
- [bisphenol F co-treated with Tretinoin] results in decreased expression of OSMR mRNA (PMID 30951980)
- [bisphenol S co-treated with Tretinoin] results in decreased expression of OSMR mRNA (PMID 30951980)
- [mono-(2-ethylhexyl)phthalate co-treated with Tretinoin] results in decreased expression of OSR1 mRNA (PMID 36189433)
- [mono-(2-ethylhexyl)phthalate co-treated with Tretinoin] results in increased expression of OTUD6A mRNA (PMID 36189433)
- [mono-(2-ethylhexyl)phthalate co-treated with Tretinoin] results in decreased expression of OTX2 mRNA (PMID 36189433)
- [mono-(2-ethylhexyl)phthalate co-treated with Tretinoin] results in increased expression of OXNAD1 mRNA (PMID 36189433)
- [mono-(2-ethylhexyl)phthalate co-treated with Tretinoin] results in increased expression of P2RY14 mRNA (PMID 36189433)
- [mono-(2-ethylhexyl)phthalate co-treated with Tretinoin] results in decreased expression of PADI6 mRNA (PMID 36189433)
- [mono-(2-ethylhexyl)phthalate co-treated with Tretinoin] results in decreased expression of PAK5 mRNA (PMID 36189433)
- [mono-(2-ethylhexyl)phthalate co-treated with Tretinoin] results in decreased expression of PAK6 mRNA (PMID 36189433)
- [bisphenol F co-treated with Tretinoin] results in increased expression of PAKAP mRNA (PMID 30951980)
- [bisphenol S co-treated with Tretinoin] results in decreased expression of PAKAP mRNA (PMID 30951980)
- [bisphenol F co-treated with Tretinoin] results in decreased expression of PAPPA mRNA (PMID 30951980)
- [mono-(2-ethylhexyl)phthalate co-treated with Tretinoin] results in increased expression of PAPPA2 mRNA (PMID 36189433)
- [mono-(2-ethylhexyl)phthalate co-treated with Tretinoin] results in increased expression of PAPSS2 mRNA (PMID 36189433)
- Tretinoin promotes the reaction [pevonedistat results in increased cleavage of and results in increased activity of PARP1 protein] (PMID 22110742)
- [mono-(2-ethylhexyl)phthalate co-treated with Tretinoin] results in decreased expression of PARP14 mRNA (PMID 36189433)
- [mono-(2-ethylhexyl)phthalate co-treated with Tretinoin] results in increased expression of PATL2 mRNA (PMID 36189433)
- [mono-(2-ethylhexyl)phthalate co-treated with Tretinoin] results in increased expression of PAX2 mRNA (PMID 36189433)
- PAX3 gene mutant form results in increased susceptibility to Tretinoin (PMID 6385329)
- PAX3 gene polymorphism results in increased susceptibility to Tretinoin (PMID 3902948)
- [mono-(2-ethylhexyl)phthalate co-treated with Tretinoin] results in increased expression of PAX6 mRNA (PMID 36189433)
- [bisphenol A co-treated with Tretinoin] results in increased expression of PAX7 mRNA (PMID 30951980)
- SHH protein inhibits the reaction [Tretinoin results in increased expression of PAX7 protein] (PMID 15996115)
- [bisphenol F co-treated with Tretinoin] results in decreased expression of PAX8 mRNA (PMID 30951980)
- [bisphenol S co-treated with Tretinoin] results in decreased expression of PAX8 mRNA (PMID 30951980)
- [mono-(2-ethylhexyl)phthalate co-treated with Tretinoin] results in decreased expression of PBX3 mRNA (PMID 36189433)
- [mono-(2-ethylhexyl)phthalate co-treated with Tretinoin] results in decreased expression of PCDH10 mRNA (PMID 36189433)
- [mono-(2-ethylhexyl)phthalate co-treated with Tretinoin] results in decreased expression of PCDH15 mRNA (PMID 36189433)
- [mono-(2-ethylhexyl)phthalate co-treated with Tretinoin] results in decreased expression of PCDH8 mRNA (PMID 36189433)
- [bisphenol S co-treated with Tretinoin] results in decreased expression of PCDHA7 mRNA (PMID 30951980)
- [mono-(2-ethylhexyl)phthalate co-treated with Tretinoin] results in increased expression of PCED1C-PS mRNA (PMID 36189433)
- [Tretinoin co-treated with Alitretinoin] affects the reaction [Vitamin A affects the expression of PCK1 mRNA] (PMID 16317119)
- [mono-(2-ethylhexyl)phthalate co-treated with Tretinoin] results in increased expression of PCNX2 mRNA (PMID 36189433)
- [bisphenol A co-treated with Tretinoin] results in decreased expression of PCOLCE mRNA (PMID 30951980)
- [bisphenol F co-treated with Tretinoin] results in decreased expression of PCOLCE mRNA (PMID 30951980)
- [bisphenol S co-treated with Tretinoin] results in decreased expression of PCOLCE mRNA (PMID 30951980)
- [mono-(2-ethylhexyl)phthalate co-treated with Tretinoin] results in decreased expression of PCSK2 mRNA (PMID 36189433)
- [mono-(2-ethylhexyl)phthalate co-treated with Tretinoin] results in increased expression of PCSK9 mRNA (PMID 36189433)
- [mono-(2-ethylhexyl)phthalate co-treated with Tretinoin] results in increased expression of PDE2A mRNA (PMID 36189433)
- [bisphenol A co-treated with Tretinoin] results in decreased expression of PDE3A mRNA (PMID 30951980)
- [bisphenol F co-treated with Tretinoin] results in decreased expression of PDE3A mRNA (PMID 30951980)
- [mono-(2-ethylhexyl)phthalate co-treated with Tretinoin] results in decreased expression of PDE6B mRNA (PMID 36189433)
- [mono-(2-ethylhexyl)phthalate co-treated with Tretinoin] results in decreased expression of PDGFA mRNA (PMID 36189433)
- [bisphenol A co-treated with Tretinoin] results in decreased expression of PDGFRA mRNA (PMID 30951980)
- [bisphenol F co-treated with Tretinoin] results in decreased expression of PDGFRA mRNA (PMID 30951980)
- [bisphenol F co-treated with Tretinoin] results in decreased expression of PDGFRB mRNA (PMID 30951980)
- [mono-(2-ethylhexyl)phthalate co-treated with Tretinoin] results in increased expression of PDHA2 mRNA (PMID 36189433)
- [mono-(2-ethylhexyl)phthalate co-treated with Tretinoin] results in decreased expression of PDYN mRNA (PMID 36189433)
- [mono-(2-ethylhexyl)phthalate co-treated with Tretinoin] results in decreased expression of PDZK1 mRNA (PMID 36189433)
- [mono-(2-ethylhexyl)phthalate co-treated with Tretinoin] results in decreased expression of PDZRN4 mRNA (PMID 36189433)
- [mono-(2-ethylhexyl)phthalate co-treated with Tretinoin] results in increased expression of PEG3 mRNA (PMID 36189433)
- [bisphenol F co-treated with Tretinoin] results in decreased expression of PENK mRNA (PMID 30951980)
- Tretinoin inhibits the reaction [Haloperidol results in increased expression of PENK mRNA] (PMID 14603264)
- [bisphenol A co-treated with Tretinoin] results in decreased expression of PERP mRNA (PMID 30951980)
- [bisphenol F co-treated with Tretinoin] results in decreased expression of PERP mRNA (PMID 30951980)
- [bisphenol S co-treated with Tretinoin] results in decreased expression of PERP mRNA (PMID 30951980)
- [mono-(2-ethylhexyl)phthalate co-treated with Tretinoin] results in increased expression of PERP mRNA (PMID 36189433)
- [mono-(2-ethylhexyl)phthalate co-treated with Tretinoin] results in decreased expression of PEX5L mRNA (PMID 36189433)
- [mono-(2-ethylhexyl)phthalate co-treated with Tretinoin] results in increased expression of PF4 mRNA (PMID 36189433)
- [bisphenol F co-treated with Tretinoin] results in decreased expression of PGA5 mRNA (PMID 30951980)
- [mono-(2-ethylhexyl)phthalate co-treated with Tretinoin] results in increased expression of PGBD5 mRNA (PMID 36189433)
- [bisphenol A co-treated with Tretinoin] results in decreased expression of PGM5 mRNA (PMID 30951980)
- [bisphenol F co-treated with Tretinoin] results in decreased expression of PGM5 mRNA (PMID 30951980)
- [mono-(2-ethylhexyl)phthalate co-treated with Tretinoin] results in decreased expression of PGPEP1L mRNA (PMID 36189433)
- [mono-(2-ethylhexyl)phthalate co-treated with Tretinoin] results in decreased expression of PHEX mRNA (PMID 36189433)
- [mono-(2-ethylhexyl)phthalate co-treated with Tretinoin] results in increased expression of PHF11D mRNA (PMID 36189433)
- [mono-(2-ethylhexyl)phthalate co-treated with Tretinoin] results in decreased expression of PHLDA2 mRNA (PMID 36189433)
- [bisphenol A co-treated with Tretinoin] results in decreased expression of PIEZO1 mRNA (PMID 30951980)
- [bisphenol F co-treated with Tretinoin] results in decreased expression of PIEZO1 mRNA (PMID 30951980)
- [bisphenol S co-treated with Tretinoin] results in decreased expression of PIEZO1 mRNA (PMID 30951980)
- [bisphenol A co-treated with Tretinoin] results in decreased expression of PIEZO2 mRNA (PMID 30951980)
- [bisphenol F co-treated with Tretinoin] results in decreased expression of PIEZO2 mRNA (PMID 30951980)
- [bisphenol S co-treated with Tretinoin] results in decreased expression of PIEZO2 mRNA (PMID 30951980)
- [mono-(2-ethylhexyl)phthalate co-treated with Tretinoin] results in decreased expression of PIFO mRNA (PMID 36189433)
- [mono-(2-ethylhexyl)phthalate co-treated with Tretinoin] results in increased expression of PIP5K1B mRNA (PMID 36189433)
- [mono-(2-ethylhexyl)phthalate co-treated with Tretinoin] results in decreased expression of PITPNM3 mRNA (PMID 36189433)
- [mono-(2-ethylhexyl)phthalate co-treated with Tretinoin] results in increased expression of PITX2 mRNA (PMID 36189433)
- [mono-(2-ethylhexyl)phthalate co-treated with Tretinoin] results in increased expression of PITX3 mRNA (PMID 36189433)
- [mono-(2-ethylhexyl)phthalate co-treated with Tretinoin] results in decreased expression of PIWIL4 mRNA (PMID 36189433)
- [mono-(2-ethylhexyl)phthalate co-treated with Tretinoin] results in decreased expression of PKLR mRNA (PMID 36189433)
- [bisphenol F co-treated with Tretinoin] results in decreased expression of PKP2 mRNA (PMID 30951980)
- [mono-(2-ethylhexyl)phthalate co-treated with Tretinoin] results in decreased expression of PLA2G10 mRNA (PMID 36189433)
- [bisphenol A co-treated with Tretinoin] results in decreased expression of PLA2G4A mRNA (PMID 30951980)
- [bisphenol A co-treated with Tretinoin] results in decreased expression of PLA2G7 mRNA (PMID 30951980)
- [bisphenol F co-treated with Tretinoin] results in decreased expression of PLA2G7 mRNA (PMID 30951980)
- [mono-(2-ethylhexyl)phthalate co-treated with Tretinoin] results in increased expression of PLAT mRNA (PMID 36189433)
- [bisphenol F co-treated with Tretinoin] results in decreased expression of PLAU mRNA (PMID 30951980)
- [bisphenol S co-treated with Tretinoin] results in decreased expression of PLAU mRNA (PMID 30951980)
- [mono-(2-ethylhexyl)phthalate co-treated with Tretinoin] results in increased expression of PLB1 mRNA (PMID 36189433)
- [mono-(2-ethylhexyl)phthalate co-treated with Tretinoin] results in increased expression of PLCB1 mRNA (PMID 36189433)
- [mono-(2-ethylhexyl)phthalate co-treated with Tretinoin] results in decreased expression of PLCB2 mRNA (PMID 36189433)
- AGN 193109 inhibits the reaction [Tretinoin results in increased expression of PLCE1 mRNA] (PMID 16505366)
- [mono-(2-ethylhexyl)phthalate co-treated with Tretinoin] results in increased expression of PLEKHB1 mRNA (PMID 36189433)
- [mono-(2-ethylhexyl)phthalate co-treated with Tretinoin] results in decreased expression of PLEKHG4 mRNA (PMID 36189433)
- Chlorpyrifos promotes the reaction [Tretinoin results in increased expression of PLIN1 mRNA] (PMID 28291828)
- Lithium Chloride inhibits the reaction [Chlorpyrifos promotes the reaction [Tretinoin results in increased expression of PLIN1 mRNA]] (PMID 28291828)
- Lithium Chloride inhibits the reaction [Tretinoin results in increased expression of PLIN1 mRNA] (PMID 28291828)
- [mono-(2-ethylhexyl)phthalate co-treated with Tretinoin] results in increased expression of PLK5 mRNA (PMID 36189433)
- [mono-(2-ethylhexyl)phthalate co-treated with Tretinoin] results in increased expression of PLXNB3 mRNA (PMID 36189433)
- [mono-(2-ethylhexyl)phthalate co-treated with Tretinoin] results in decreased expression of PMAIP1 mRNA (PMID 36189433)
- PMAIP1 protein results in increased susceptibility to Tretinoin (PMID 22110742)
- RNF7 protein inhibits the reaction [Tretinoin results in increased abundance of PMAIP1 protein] (PMID 22110742)
- Tretinoin promotes the reaction [pevonedistat results in increased abundance of PMAIP1 protein] (PMID 22110742)
- [mono-(2-ethylhexyl)phthalate co-treated with Tretinoin] results in increased expression of PNLIPRP1 mRNA (PMID 36189433)
- [mono-(2-ethylhexyl)phthalate co-treated with Tretinoin] results in decreased expression of PNMT mRNA (PMID 36189433)
- [mono-(2-ethylhexyl)phthalate co-treated with Tretinoin] results in increased expression of PNOC mRNA (PMID 36189433)
- [bisphenol A co-treated with Tretinoin] results in decreased expression of PNPLA3 mRNA (PMID 30951980)
- [mono-(2-ethylhexyl)phthalate co-treated with Tretinoin] results in decreased expression of PODN mRNA (PMID 36189433)
- [bisphenol A co-treated with Tretinoin] results in decreased expression of POSTN mRNA (PMID 30951980)
- [bisphenol F co-treated with Tretinoin] results in decreased expression of POSTN mRNA (PMID 30951980)
- [bisphenol S co-treated with Tretinoin] results in decreased expression of POSTN mRNA (PMID 30951980)
- [mono-(2-ethylhexyl)phthalate co-treated with Tretinoin] results in increased expression of POU3F1 mRNA (PMID 36189433)
- [mono-(2-ethylhexyl)phthalate co-treated with Tretinoin] results in increased expression of POU4F1 mRNA (PMID 36189433)
- AGN 193109 inhibits the reaction [Tretinoin results in decreased expression of POU5F1 mRNA] (PMID 16574651)
- phenanthrene affects the reaction [Tretinoin results in decreased expression of POU5F1 protein] (PMID 21111795)
- [bisphenol S co-treated with Tretinoin] results in decreased expression of PP2D1 mRNA (PMID 30951980)
- [mono-(2-ethylhexyl)phthalate co-treated with Tretinoin] results in increased expression of PPEF2 mRNA (PMID 36189433)
- [mono-(2-ethylhexyl)phthalate co-treated with Tretinoin] results in decreased expression of PPFIA3 mRNA (PMID 36189433)
- [mono-(2-ethylhexyl)phthalate co-treated with Tretinoin] results in increased expression of PPFIBP2 mRNA (PMID 36189433)
- [bisphenol F co-treated with Tretinoin] results in decreased expression of PPIC mRNA (PMID 30951980)
- [bisphenol F co-treated with Tretinoin] results in decreased expression of PPL mRNA (PMID 30951980)
- [bisphenol A co-treated with Tretinoin] results in increased expression of PPP1R2-PS3 mRNA (PMID 30951980)
- [bisphenol F co-treated with Tretinoin] results in increased expression of PPP1R2-PS3 mRNA (PMID 30951980)
- [bisphenol S co-treated with Tretinoin] results in increased expression of PPP1R2-PS3 mRNA (PMID 30951980)
- [bisphenol A co-treated with Tretinoin] results in increased expression of PPP1R3C mRNA (PMID 30951980)
- [mono-(2-ethylhexyl)phthalate co-treated with Tretinoin] results in decreased expression of PRAMEF12 mRNA (PMID 36189433)
- [mono-(2-ethylhexyl)phthalate co-treated with Tretinoin] results in increased expression of PRAMEL3E mRNA (PMID 36189433)
- [mono-(2-ethylhexyl)phthalate co-treated with Tretinoin] results in decreased expression of PRCD mRNA (PMID 36189433)
- [bisphenol A co-treated with Tretinoin] results in increased expression of PREX2 mRNA (PMID 30951980)
- [bisphenol F co-treated with Tretinoin] results in increased expression of PREX2 mRNA (PMID 30951980)
- [bisphenol S co-treated with Tretinoin] results in increased expression of PREX2 mRNA (PMID 30951980)
- AGN 193109 inhibits the reaction [Tretinoin results in increased expression of PRKCA mRNA] (PMID 16505366)
- [mono-(2-ethylhexyl)phthalate co-treated with Tretinoin] results in increased expression of PRKG1 mRNA (PMID 36189433)
- [bisphenol A co-treated with Tretinoin] results in increased expression of PRL2B1 mRNA (PMID 30951980)
- [bisphenol F co-treated with Tretinoin] results in decreased expression of PRND mRNA (PMID 30951980)
- [bisphenol S co-treated with Tretinoin] results in decreased expression of PRND mRNA (PMID 30951980)
- [bisphenol F co-treated with Tretinoin] results in decreased expression of PROS1 mRNA (PMID 30951980)
- [mono-(2-ethylhexyl)phthalate co-treated with Tretinoin] results in decreased expression of PRPH mRNA (PMID 36189433)
- [mono-(2-ethylhexyl)phthalate co-treated with Tretinoin] results in decreased expression of PRR15L mRNA (PMID 36189433)
- [mono-(2-ethylhexyl)phthalate co-treated with Tretinoin] results in increased expression of PRR23A3 mRNA (PMID 36189433)
- [bisphenol S co-treated with Tretinoin] results in decreased expression of PRR7 mRNA (PMID 30951980)
- [bisphenol A co-treated with Tretinoin] results in decreased expression of PRRX1 mRNA (PMID 30951980)
- [bisphenol F co-treated with Tretinoin] results in decreased expression of PRRX1 mRNA (PMID 30951980)
- [bisphenol S co-treated with Tretinoin] results in decreased expression of PRRX1 mRNA (PMID 30951980)
- [bisphenol S co-treated with Tretinoin] results in increased expression of PRSS12 mRNA (PMID 30951980)
- [mono-(2-ethylhexyl)phthalate co-treated with Tretinoin] results in increased expression of PRSS12 mRNA (PMID 36189433)
- [bisphenol S co-treated with Tretinoin] results in decreased expression of PRSS36 mRNA (PMID 30951980)
- [mono-(2-ethylhexyl)phthalate co-treated with Tretinoin] results in increased expression of PRTG mRNA (PMID 36189433)
- [bisphenol F co-treated with Tretinoin] results in decreased expression of PRX mRNA (PMID 30951980)
- [mono-(2-ethylhexyl)phthalate co-treated with Tretinoin] results in increased expression of PSAT1 mRNA (PMID 36189433)
- Go 6976 inhibits the reaction [Tretinoin results in increased expression of PSEN1 protein] (PMID 19476501)
- [mono-(2-ethylhexyl)phthalate co-treated with Tretinoin] results in increased expression of PSG22 mRNA (PMID 36189433)
- [mono-(2-ethylhexyl)phthalate co-treated with Tretinoin] results in increased expression of PTAFR mRNA (PMID 36189433)
- [mono-(2-ethylhexyl)phthalate co-treated with Tretinoin] results in decreased expression of PTCHD3 mRNA (PMID 36189433)
- [mono-(2-ethylhexyl)phthalate co-treated with Tretinoin] results in decreased expression of PTCHD4 mRNA (PMID 36189433)
- [mono-(2-ethylhexyl)phthalate co-treated with Tretinoin] results in decreased expression of PTGER2 mRNA (PMID 36189433)
- [mono-(2-ethylhexyl)phthalate co-treated with Tretinoin] results in increased expression of PTGER4 mRNA (PMID 36189433)
- [bisphenol A co-treated with Tretinoin] results in decreased expression of PTGS2 mRNA (PMID 30951980)
- [bisphenol F co-treated with Tretinoin] results in decreased expression of PTGS2 mRNA (PMID 30951980)
- [bisphenol S co-treated with Tretinoin] results in decreased expression of PTGS2 mRNA (PMID 30951980)
- [mono-(2-ethylhexyl)phthalate co-treated with Tretinoin] results in decreased expression of PTH2R mRNA (PMID 36189433)
- [mono-(2-ethylhexyl)phthalate co-treated with Tretinoin] results in increased expression of PTPN13 mRNA (PMID 36189433)
- [bisphenol F co-treated with Tretinoin] results in decreased expression of PTPN14 mRNA (PMID 30951980)
- [mono-(2-ethylhexyl)phthalate co-treated with Tretinoin] results in decreased expression of PTPRO mRNA (PMID 36189433)
- [bisphenol A co-treated with Tretinoin] results in decreased expression of PTPRV mRNA (PMID 30951980)
- [bisphenol F co-treated with Tretinoin] results in decreased expression of PTPRV mRNA (PMID 30951980)
- [bisphenol S co-treated with Tretinoin] results in decreased expression of PTPRV mRNA (PMID 30951980)
- [mono-(2-ethylhexyl)phthalate co-treated with Tretinoin] results in decreased expression of PTPRV mRNA (PMID 36189433)
- [bisphenol A co-treated with Tretinoin] results in decreased expression of PTRF mRNA (PMID 30951980)
- [bisphenol F co-treated with Tretinoin] results in decreased expression of PTRF mRNA (PMID 30951980)
- [bisphenol S co-treated with Tretinoin] results in decreased expression of PTRF mRNA (PMID 30951980)
- [bisphenol A co-treated with Tretinoin] results in decreased expression of PWWP4B mRNA (PMID 30951980)
- [bisphenol F co-treated with Tretinoin] results in decreased expression of PWWP4B mRNA (PMID 30951980)
- [bisphenol S co-treated with Tretinoin] affects the expression of PWWP4B mRNA (PMID 30951980)
- [bisphenol S co-treated with Tretinoin] results in decreased expression of RABAC1 mRNA (PMID 30951980)
- RARA protein affects the reaction [Tretinoin affects the expression of RARB mRNA] (PMID 16261163)
- Tretinoin binds to and results in increased activity of RARA protein (PMID 12504905, 16839186)
- [Tretinoin co-treated with Tetrachlorodibenzodioxin] results in increased expression of RARA protein (PMID 40024514)
- Anisomycin promotes the reaction [Tretinoin results in increased expression of RARB mRNA] (PMID 16038797)
- Arsenic Trioxide inhibits the reaction [Tretinoin results in increased expression of RARB mRNA] (PMID 15688020)
- [mono-(2-ethylhexyl)phthalate co-treated with Tretinoin] results in increased expression of RARB mRNA (PMID 36189433)
- RARB protein results in increased susceptibility to Tretinoin (PMID 16860305)
- Tetrachlorodibenzodioxin inhibits the reaction [Tretinoin results in increased expression of RARB mRNA] (PMID 7864861)
- Tretinoin binds to and results in increased activity of RARB protein (PMID 12504905, 16839186)
- [Tretinoin binds to and results in increased activity of RARB protein] which results in increased expression of and results in increased activity of SHH protein (PMID 16860305)
- RARG gene mutant form results in decreased susceptibility to Tretinoin (PMID 10748128)
- Tretinoin binds to and results in increased activity of RARG protein (PMID 12504905, 16839186)
- [mono-(2-ethylhexyl)phthalate co-treated with Tretinoin] results in decreased expression of RASD1 mRNA (PMID 36189433)
- [mono-(2-ethylhexyl)phthalate co-treated with Tretinoin] results in decreased expression of RASD2 mRNA (PMID 36189433)
